Reaction: 2 H2O + NADP+ + L-1-Pyrroline-3-hydroxy-5-carboxylate <-> H+ + NADPH + L-erythro-4-Hydroxyglutamate (SABIO-RK)